TNFSF11 (Homo sapiens): relations recorded in Comparative Toxicogenomics Database
This database curates links between chemicals and genes. Its gene-to-gene pairs are inferred by rule, often only because both genes are linked to the same chemical, so the cited papers may not show a direct effect.

TNFSF11 changes the state of AKT1; BRD4; MAPK1; MAPK3; MMP9; NFATC1; STAT3; TRAF6 [PMID 21127049].
TNFSF11 controls expression of ACP5; ATP6V0D2; CALCR; CASP9 [PMID 19405951]; CD14 [PMID 16267019]; CSF1R [PMID 16267019]; CTSK; EIF2AK2 [PMID 27718290]; FOS; ITGAL; ITGAV; ITGB3; MATK [PMID 27718290]; MMP9; NFATC1; OSCAR; PTGS2; TNFAIP3 [PMID 21127049]; TNFRSF11A.
TNFSF11 has its expression controlled by ADAM17 [PMID 14753746]; FGF2 [PMID 15334457]; IL1B; NOG [PMID 27188386]; PPARA [PMID 19710929]; PTHLH.
TNFSF11 is affected by 17beta-estradiol [PMID 27576059]; 2,3,7,8-tetrachlorodibenzodioxine [PMID 11007951]; Arsenic [PMID 19962721, 28793237]; Arsenic Trioxide [PMID 15894607, 17530438]; Chitosamine [PMID 17996099]; Glucosamine [PMID 17996099]; Resveratrol [PMID 16267019]; S-(1,2-dichlorovinyl)-L-cysteine [PMID 35811015]; Vitamin D metabolite [PMID 20055894]; aflatoxin B1 [PMID 30157460]; all-trans-retinoic acid [PMID 15894607]; arsenite(3-) [PMID 23974009]; atazanavir sulfate [PMID 33819548]; belinostat [PMID 27188386]; benzo[a]pyrene [PMID 22316170, 27901495]; benzo[e]pyrene [PMID 30157460]; betulinic acid [PMID 24463094]; bisphenol A [PMID 31601247]; calciol [PMID 17008384, 17996099]; calcitriol [PMID 11113387, 16813520, 17293108, 17352647]; chenodeoxycholic acid [PMID 33819548]; chondroitin sulfate [PMID 17996099]; curcumin [PMID 15129424]; cycloheximide [PMID 11007951]; cyclosporin A [PMID 27989131].
TNFSF11 is affected by daidzein [PMID 27576059]; deltamethrin [PMID 22634059]; deoxycholic acid [PMID 33819548]; dexamethasone [PMID 16079895]; dibutyl phthalate [PMID 35605887]; dimethylarsinic acid [PMID 28793237]; dorsomorphin [PMID 27188386]; entinostat [PMID 26272509, 27188386]; estrogen [PMID 16005483]; fluoride salt [PMID 19962721, 20709135]; formaldehyde [PMID 27664576]; fulvestrant [PMID 27576059, 31601247]; gadolinium trichloride [PMID 21605080]; glycochenodeoxycholic acid [PMID 33819548]; glycocholic acid [PMID 33819548]; glycodeoxycholic acid [PMID 33819548]; hydrogen peroxide [PMID 20981859, 25130202]; hydroquinone [PMID 31256213]; levonorgestrel [PMID 16114553]; lipopolysaccharide [PMID 20682337, 25446332, 27718290, 31059760, 35811015]; lithocholic acid [PMID 20055894]; menadione [PMID 19675304]; menaquinone [PMID 19675304]; methapyrilene [PMID 30157460]; methotrexate [PMID 15593184].
TNFSF11 is affected by methylmercury chloride [PMID 28001369]; myricitrin [PMID 25130202]; nefazodone [PMID 33819548]; nickel atom [PMID 25583101]; niclosamide [PMID 26792726]; o-anisidine [PMID 28089782]; ozagrel [PMID 18264100]; panobinostat [PMID 26272509, 27188386]; paracetamol [PMID 21420995, 31059760, 33819548]; perfluorooctane-1-sulfonic acid [PMID 30738844]; permethrin [PMID 37047231]; phenobarbital [PMID 19084549, 19159669]; phenylmercury acetate [PMID 27188386]; pirinixic acid [PMID 19710929]; poly(ethylene) [PMID 15046894, 15585240]; raloxifene hydrochloride [PMID 16005483, 19401787, 27576059]; rotenone [PMID 19900598]; silicon dioxide [PMID 25895662, 29341224, 34766707]; sodium fluoride [PMID 26339601]; sulfasalazine [PMID 15593184]; tartrazine [PMID 33819548]; thalidomide [PMID 16079895]; tofacitinib [PMID 22899318]; trichostatin A [PMID 24935251]; valproic acid [PMID 17963808, 23179753, 24383497, 24935251, 25979313, 26272509 and 2 more].
TNFSF11 is affected by vorinostat [PMID 27188386]; zoledronic acid [PMID 14753746, 17041912].